Candidate Homo sapiens genes, from OCR of the figure and alias matching: PROX1, LYVE1, CD34

Caption: Fig. 8. Proposed model for the development of the mammalian lymphatic vasculature. Upon the formation of the vascular system, LYVE-1 starts to be expressed in venous endothelial cells (EC) in the cardinal vein at approximately E9.5–E10.0. Probably at around this stage this tissue becomes competent to respond to a specific lymphatic inductive signal [(A), lymphatic competence]. Almost at the same time and following its polarized induction by some as yet unknown short-range signaling molecule, Prox1 starts to be expressed in a restricted subpopulation of endothelial cells in the cardinal vein. Initially, all endothelial cells in the veins are probably bipotent and it is upon the expression of at least Prox1 that some of those cells become biased (committed) to initiate the lymphatic differentiation program. Expression of these two markers is one of the first indications that lymphangiogenesis has been initiated [(B), lymphatic bias]. As development proceeds, this subpopulation of LYVE-1- and Prox1-positive endothelial cells starts to bud from the veins in a Prox1-independent manner. At this stage, VEGFR-3 expression still remains almost equally high in both vascular and lymphatic endothelial cells. However, maintenance of the budding and migration requires Prox1 activity and a feedback signaling mechanism. As the cells bud in a polarized manner, they start to express additional lymphatic endothelial markers. At around E11.5, SLC expression is first detected and, while the VEGFR-3 expression level remains high in budding lymphatic endothelial cells, it weakens in blood vascular endothelial cells. The expression of these four lymphatic markers may indicate that this process becomes specified irreversibly toward the lymphatic pathway [(C), lymphatic specification]. Our results suggest that this step is also dependent on Prox1 activity and on the feedback signaling mechanism required for the maintenance and polarized budding of these lymphatic endothelial cells. In Prox1-null embryos, endothelial cell budding becomes arrested at around E11.5–E12.0 due to the lack of Prox1 function, and random budding occurs because the feedback loop signaling mechanism is interrupted. As a result, the budding cells still detected in E11.5–E12.0 Prox1-null embryos do not express any of the lymphatic markers (LYVE-1, Prox1, SLC or VEGFR-3), but instead they express high levels of vascular markers (laminin and CD34). As a result, lymphatic bias, and therefore lymphatic specification, are never accomplished, and a default blood vascular identity is acquired instead.
Paper: An essential role for Prox1 in the induction of the lymphatic endothelial cell phenotype. Jeffrey T. Wigle, et al. EMBO J. 2002 Apr 2;21(7):1505-1513. PMC125938, F8
Pathway figure: An essential role for Prox1 in the induction of the lymphatic endothelial cell phenotype
